a trans-methoxy-C60-meroacyl-[acp] (cpd28603) in ModelSEED biochemistry

formula C74H142N3O10PR2S, charge 0; SMILES *[NH2+][C@@H](COP(=O)([O-])OCC(C)(C)[C@@H](O)C(=O)NCCC(=O)NCCSC(=O)CCCCCCCCCCCCCCCCCC1CC1C(C)CCCCCCCCCCCCCCCC(OC)C(C)CCCCCCCCCCCCCCCCCC)C(*)=O

Synonyms: trans-18-CP-37-Mex-38-Me-C60-ACPs

MetaCyc trans-18-CP-37-Mex-38-Me-C60-ACPs

Formed in:
- a trans-delta18-37-hydroxy-38-methyl-C58:1-[acp] <=> a trans-methoxy-C60-meroacyl-[acp] (rxn26626, EC 2.1.1.79)
- S-Adenosyl-L-methionine + a trans-delta18-37-methoxy-20,38-dimethyl-C58:1-[acp] <=> S-Adenosyl-homocysteine + H+ + a trans-methoxy-C60-meroacyl-[acp] (rxn47931)
Consumed in:
- ATP + a trans-methoxy-C60-meroacyl-[acp] <=> ADP + Phosphate + ACP + CPD1G-252 (rxn26650, EC 2.3.1.86)
- H2O + ATP + a trans-methoxy-C60-meroacyl-[acp] <=> PPi + ACP + CPD1G-252 (rxn43424)